Reaction: H2O + Benzyloxycarbonyl-Tyr-Ser-NH2 <-> Serinamide + Benzyloxycarbonyl-Tyr (SABIO-RK)
MetaNetX Reaction: MNXR132406

Bacillus thermoproteolyticus: thermolysin (EC 3.4.24.27), npr (P00800). Source: Thermolysin: kinetic study with oligopeptides (PMID 4993757).
  H2O + Benzyloxycarbonyl-Tyr-Ser-NH2 => Serinamide + Benzyloxycarbonyl-Tyr; rate law Michaelis-Menten; pH 7, 40 °C; kcat 0.36 s^-1, Km(Benzyloxycarbonyl-Tyr-Ser-NH2) 0.0023 M, concentration(unknown compound) 0.0004 mg/ml, concentration(Benzyloxycarbonyl-Tyr-Ser-NH2) 0.0025 M, kcat/Km(Benzyloxycarbonyl-Tyr-Ser-NH2) 160 M^-1 s^-1